Pathway figure: Research Progress on Oxidative Stress and Its Nutritional Regulation Strategies in Pigs
Paper: Research Progress on Oxidative Stress and Its Nutritional Regulation Strategies in Pigs. Yue Hao, et al. Animals (Basel). 2021 May;11(5):1384. PMC8152462, F3

Caption: Signaling pathway of Keap1/Nrf2/ARE under oxidative stress.
